MRPL3 (SGD:S000004626)
GO-CAM causal activity model. Organism: Saccharomyces cerevisiae S288C.

Annotated activities:
- MRPL3 acts in mitochondrial translation [curator inference: PMID 12392552]
- MRPL3 has structural constituent of ribosome [direct assay: PMID 12392552]
Other statements:
- MRPL3 (located in mitochondrion) [high throughput direct assay: PMID 24769239]
- MRPL3 (part of mitochondrial large ribosomal subunit) [direct assay: PMID 12392552]